Urea degradation in Yersinia enterocolitica

Class: Nitrogen metabolism

Sub-pathway: CO(2) and NH(3) from urea (urease route)
Step 1 of 1: Urease subunit gamma, gene ureA, UniProt P31496, EC 3.5.1.5
  urea + 2 H2O + H(+) = hydrogencarbonate + 2 NH4(+) [RHEA:20557]
  Location: Cytoplasm
  Function: Expression of the urease operon increases the likelihood of bacterial survival by contributing to acid resistance in vitro and in vivo in BALB/c mice. Y.enterocolitica enters the body via an oral path and must survive the acidic stomach before being able to colonize the intestinal mucosa (PubMed:7558281).
  Evidence for the pathway: by sequence model
Step 1 of 1: Urease subunit beta, gene ureB, UniProt P31495, EC 3.5.1.5
  urea + 2 H2O + H(+) = hydrogencarbonate + 2 NH4(+) [RHEA:20557]
  Location: Cytoplasm
  Function: Expression of the urease operon increases the likelihood of bacterial survival by contributing to acid resistance in vitro and in vivo in BALB/c mice. Y.enterocolitica enters the body via an oral path and must survive the acidic stomach before being able to colonize the intestinal mucosa (PubMed:7558281).
  Evidence for the pathway: by sequence model
Step 1 of 1: Urease subunit alpha, gene ureC, UniProt P31494, EC 3.5.1.5
  urea + 2 H2O + H(+) = hydrogencarbonate + 2 NH4(+) [RHEA:20557]
  Cofactors: Ni cation
  Location: Cytoplasm
  Evidence for the pathway: by sequence model
